Acetyl-CoA biosynthesis in Flavobacterium johnsoniae (strain ATCC 17061 / DSM 2064 / JCM 8514 / BCRC 14874 / CCUG 350202 / NBRC 14942 / NCIMB 11054 / UW101) (Cytophaga johnsonae)

Class: Metabolic intermediate biosynthesis

Sub-pathway: acetyl-CoA from acetate
Step 1 of 2: Acetate kinase, gene ackA (Fjoh_3528), UniProt A5FE24, EC 2.7.2.1
  acetate + ATP = acetyl phosphate + ADP [RHEA:11352]
  Cofactors: Mg(2+), Mn(2+)
  Location: Cytoplasm
  Evidence for the pathway: by sequence model
